N-arachidonyl glycine receptor (gene GPR18, UniProt Q14330, HMDBP10738, locus 13q32); also called G-protein coupled receptor 18, NAGly receptor

Organism: Homo sapiens
Location: Cell membrane; Multi-pass membrane protein
General function: Involved in G-protein coupled receptor protein signaling pathway
Specific function: Receptor for N-arachidonyl glycine. The activity of this receptor is mediated by G proteins which inhibit adenylyl cyclase. May contribute to regulation of the immune system
Domains: 7tm_1 (PF00001)

Associated metabolites
Glycine (PMID 17139284, 17016423)

Gene Ontology
Component: cell part; integral to membrane; intrinsic to membrane; membrane part
Function: signal transducer activity; receptor activity; transmembrane receptor activity; molecular transducer activity; g-protein coupled receptor activity; nucleotide receptor activity, g-protein coupled; purinergic nucleotide receptor activity, g-protein coupled
Process: signaling; signaling pathway; cell surface receptor linked signaling pathway; g-protein coupled receptor protein signaling pathway

References
PMID 15489334, PMID 15057823, PMID 9205118, PMID 16844083